uroplakin-3b
KEGG ortholog K28970
Symbol: UPK3B, UPIIIB

Genes in model organisms
  Homo sapiens (human): UPK3BL1, UPK3B, UPK3BL2
  Rattus norvegicus (rat): Upk3b, Upk3bl1
